Text mining of the figure suggests these Homo sapiens genes: KLHL27, EBP, DHCR7

Caption: Deduced sterol biosynthesis pathways in Symbiodiniaceae. Enzyme abbreviations: DXS, 1-deoxy-d-xylulose 5-phosphate synthase; HMGR, hydroxy-methyl-glutaryl-CoA (hydroxy-methyl-glutaryl-coenzyme A) reductase; CAS, cycloartenol synthase; LAS, lanosterol synthase. Metabolite abbreviations: MEP, methylerythritol phosphate; IPP, isopentenyl pyrophosphate; MVA, mevalonic acid. Note the following. (i) In animals and fungi, the cytoplasmic MVA pathway (indicated in orange) is the only route for biosynthesis of IPP whereas IPP can be derived via either the MVA pathway or the plastidial MEP pathway (indicated in green) in higher plants. Most microalgae (including Symbiodiniaceae) have only the MEP pathway (). (ii) Animals and fungi cyclize oxidosqualene to lanosterol by LAS as the first cyclic intermediate in sterol biosynthesis, whereas photosynthetic organisms (e.g., plants and microalgae) convert the same substrate to cycloartenol by CAS (). (iii) LAS is found in Arabidopsis but has only a minor role (). Members of the Symbiodiniaceae (e.g., B. minutum) have LAS, but not CAS. Abbreviations for inhibitors: 25 AZA, 25-azalanosterol; ITA, itraconazole; TDM, tridemorph; AY9944, a human 7-dehydrocholesterol inhibitor.
Paper: Clade-Specific Sterol Metabolites in Dinoflagellate Endosymbionts Are Associated with Coral Bleaching in Response to Environmental Cues. Yandu Lu, et al. mSystems. 2020 Sep-Oct;5(5):e00765-20. PMC7527140, F2
Pathway figure: Deduced sterol biosynthesis pathways in Symbiodiniaceae
